Organism: Bos taurus (Bovine)

Sub-pathway: 5,6,7,8-tetrahydrofolate from 7,8-dihydrofolate
Step 1 of 1: Dihydrofolate reductase, gene DHFR, UniProt P00376, EC 1.5.1.3
  7,8-dihydrofolate + NADPH + H(+) => (6S)-5,6,7,8-tetrahydrofolate + NADP(+) [RHEA:15009]
  Location: Mitochondrion. Cytoplasm. Nucleus
  Function: Catalyzes the reduction of 7,8-dihydrofolate (DHF) to 5,6,7,8-tetrahydrofolate in a NADPH-dependent manner. Key enzyme in folate metabolism. Contributes to the nuclear and mitochondrial de novo thymidylate biosynthesis pathway. Catalyzes an essential reaction for de novo glycine and purine synthesis, and for DNA precursor synthesis. Binds its own mRNA and that of DHFR2.
  Evidence for the pathway: by similarity

Pathway: tetrahydrofolate biosynthesis (cofactor biosynthesis) in Bos taurus (Bovine).
